Organism: Pseudomonas aeruginosa PAO1
Location: Cytoplasmic
General function: regulation of transcription, DNA-templated
Specific function: sequence-specific DNA binding transcription factor activity

Protein: probable transcriptional regulator (PA1269)